ERVH-7 (Homo sapiens): relations recorded in Comparative Toxicogenomics Database

ERVH-7 is affected by Lactic Acid [PMID 30851411].